Enzyme: EGLN3
Organism: Homo sapiens
Modification: hydroxylation
Protein name: Prolyl hydroxylase EGLN3

Substrates and sites (the sources may list a subunit or partner of the modifying enzyme):
- ADRB2: Pro382 [SIGNOR; PMID 19584355]; Pro395 [SIGNOR; PMID 19584355]
- BCL2L11: Pro67 [SIGNOR; PMID 31375625]; Pro70 [SIGNOR; PMID 31375625]
- PKM: Pro403 [SIGNOR; PMID 21620138]; Pro408 [SIGNOR; PMID 21620138]